BioModels BIOMD0000000257: Piedrafita2010_MR_System

Organism: cellular organisms
Publication: PMID 20700491
Annotated as: GO:0050790

This is the self maintaining metabolism model described in the article:
A Simple Self-Maintaining Metabolic System: Robustness, Autocatalysis, Bistability.
Piedrafita G, Montero F, Morán F, Cárdenas ML, Cornish-Bowden A, PLoS Computational Biology 2010, 6(8):e1000872. doi:10.1371/journal.pcbi.1000872
Abstract:
A living organism must not only organize itself from within; it must also maintain its organization in the face of changes in its environment and degradation of its components. We show here that a simple (M,R)-system consisting of three interlocking catalytic cycles, with every catalyst produced by the system itself, can both establish a non-trivial steady state and maintain this despite continuous loss of the catalysts by irreversible degradation. As long as at least one catalyst is present at a sufficient concentration in the initial state, the others can be produced and maintained. The system shows bistability, because if the amount of catalyst in the initial state is insufficient to reach the non-trivial steady state the system collapses to a trivial steady state in which all fluxes are zero. It is also robust, because if one catalyst is catastrophically lost when the system is in steady state it can recreate the same state. There are three elementary flux modes, but none of them is an enzyme-maintaining mode, the entire network being necessary to maintain the two catalysts
As this is a theoretical model and no units are given in the article, the standard units (mol, seconds and litre) are used for the parameters. k8 and k11 are set equal to k4.
Originally created by libAntimony v1.4 (using libSBML 3.4.1)

Compartments: environment (size 1)

Species
- S: initial 4; fixed
- U: initial 1; fixed
- T: initial 2; fixed
- STU: initial 5
- STUS: initial 0
- STUST: initial 0
- STUSU: initial 0
- SU: initial 0
- ST: initial 0
- SUST: initial 0
- SUSTU: initial 0

Reactions
1. reaction1: S + STU <=> STUS
   rate = env * (k1 * S * STU - k1r * STUS)
2. reaction2: T + STUS <=> STUST
   rate = env * (k2 * T * STUS - k2r * STUST)
3. reaction3 (cleavage): STUST <=> ST + STU
   rate = env * (k3 * STUST - k3r * ST * STU)
4. reaction4 (degradation): STU => (nothing)
   rate = env * k4 * STU
5. reaction5: SU + ST <=> SUST
   rate = env * (k5 * ST * SU - k5r * SUST)
6. reaction6: U + SUST <=> SUSTU
   rate = env * (k6 * U * SUST - k6r * SUSTU)
7. reaction7 (cleavage): SUSTU <=> STU + SU
   rate = env * (k7 * SUSTU - k7r * STU * SU)
8. reaction8 (degradation): SU => (nothing)
   rate = env * k8 * SU
9. reaction9: U + STUS <=> STUSU
   rate = env * (k9 * U * STUS - k9r * STUSU)
10. reaction10 (cleavage): STUSU <=> STU + SU
   rate = env * (k10 * STUSU - k10r * STU * SU)
11. reaction11 (degradation): ST => (nothing)
   rate = env * k11 * ST

Rules and equations
- k8 = k4
- k11 = k4

Parameters
k1 = 10 per time per M; k1r = 10 per time; k2 = 10 per time per M; k2r = 10 per time; k3 = 2 per time; k3r = 1 per time per M; k4 = 0.3 per time; k5 = 1 per time per M; k5r = 1 per time; k6 = 1 per time per M; k6r = 1 per time; k7 = 0.1 per time
k7r = 0.1 per time per M; k9 = 0.1 per time per M; k9r = 0.05 per time; k10 = 0.05 per time; k10r = 0.05 per time per M